APBA3 (amyloid beta (A4) precursor protein-binding, family A, member 3)
Signalling relations curated in SPIKE. Organism: Homo sapiens.

Interacts with: EGFR [PMID 16273093]; BCR [PMID 15494376]